Automatic matches of the figure's words to Homo sapiens gene names (unchecked): SHH, PTCH1, PC, SMO, GLI1, GPRASP2

Caption: In the absence of Shh signaling (left), Ptch1 localizes to the PC and suppresses Smo translocation to PC. The proteolytically processed repressor forms of Gli (GliR) accumulate and enter the nucleus to inhibit target gene expression. In the presence of Shh (right), Pifo and Gprasp2 rapidly form a Smo ciliary targeting complex. This can be transported to the PC from 1. intracellular pools or 2. via lateral plasma membrane transport or 3. via the recycling endosome pathway. Smo transport into the PC is mediated through the kinesine II motor complex leading to accumulation of Gli activator forms (GliA) in the cytoplasm and nucleus for Shh target gene activation.
Paper: Pitchfork and Gprasp2 Target Smoothened to the Primary Cilium for Hedgehog Pathway Activation. Bomi Jung, et al. PLoS One. 2016;11(2):e0149477. PMC4763541, F7
Pathway figure: Pitchfork and Gprasp2 Target Smoothened to the Primary Cilium for Hedgehog Pathway Activation
